Left side:
- sulfite (inside): CHEBI:17359; formula O3S, charge -2; SMILES O=S([O-])[O-]
- sulfate (outside): CHEBI:16189; formula O4S, charge -2; SMILES O=S(=O)([O-])[O-]
Right side:
- sulfite (outside): CHEBI:17359; formula O3S, charge -2; SMILES O=S([O-])[O-]
- sulfate (inside): CHEBI:16189; formula O4S, charge -2; SMILES O=S(=O)([O-])[O-]
Reaction SMILES (left to right): O=S([O-])[O-].O=S(=O)([O-])[O-]>>O=S([O-])[O-].O=S(=O)([O-])[O-]
Status: approved, transport across a membrane, chemically balanced.

Enzymes curated in Swiss-Prot (8 proteins, 6 organisms):
- Homo sapiens (Human): SLC25A14, Brain mitochondrial carrier protein 1 (O95258; experimental; PMID:31356773); SLC25A30, Kidney mitochondrial carrier protein 1 (Q5SVS4; experimental; PMID:31356773)
- Macaca fascicularis (Crab-eating macaque) (Cynomolgus monkey): SLC25A30, Kidney mitochondrial carrier protein 1 (Q8HXE3; by similarity)
- Mus musculus (Mouse): Slc25a30, Kidney mitochondrial carrier protein 1 (Q9CR58; by similarity); Slc25a14, Brain mitochondrial carrier protein 1 (Q9Z2B2; by similarity)
- Rattus norvegicus (Rat): Slc25a30, Kidney mitochondrial carrier protein 1 (Q5PQM9; by similarity)
- Xenopus laevis (African clawed frog): slc25a30, Kidney mitochondrial carrier protein 1 (Q6GQ22; by similarity)
- Xenopus tropicalis (Western clawed frog) (Silurana tropicalis): slc25a30, Kidney mitochondrial carrier protein 1 (Q5XGI1; by similarity)

Literature: PMID:31356773

These participants make up RHEA:73207: sulfite(in) + sulfate(out) = sulfite(out) + sulfate(in)
